Type: chemical
Organism: Homo sapiens

Curated causal relations that act on it:
- DPYD (Dihydropyrimidine dehydrogenase [NADP(+)]) down-regulates the quantity of [this chemical] by chemical modification.
  Evidence (PMID 10499634; Homo sapiens): Dihydropyrimidine dehydrogenase (DPD) is responsible for degradation of the pyrimidines uracil and thymine and the inactivation of the chemotherapeutic agent [this chemical]. DPD activity is highly variable in cancer populations, and this variation may influence the antitumor efficacy of [this chemical].
- UNG (Uracil-DNA glycosylase) destabilizes [this chemical] by chemical modification.
  Evidence (PMID 27875297; Homo sapiens): Uracil N-glycosylase 2 (UNG2), the nuclear isoform of UNG, catalyzes the removal of uracil or [this chemical] lesions that accumulate in DNA following treatment with the anticancer agents [this chemical] and 5-fluorodeoxyuridine (floxuridine), a [this chemical] metabolite. By repairing these DNA lesions before they can cause cell death, UNG2 promotes cancer cell survival and is therefore critically involved in tumor resistance to these agents.

Regulated entity: 5-fluorouracil
Identifier: CHEBI:46345